MNXR170273: reaction in the MetaNetX namespace

Reaction: 2-(4Z,7Z,10Z,13Z,16Z,19Z-docosahexaenoyl)-sn-glycero-3-phosphocholine (MNXM146057) + H(+) (MNXM1) + tetradecanoate (MNXM314) = 1-tetradecanoyl-2-(4Z,7Z,10Z,13Z,16Z,19Z-docosahexaenoyl)-sn-glycero-3-phosphocholine (MNXM69163) + H2O (WATER)
Mass and charge balanced.

The same reaction in each source database:
- Rhea 54400: 1-tetradecanoyl-2-(4Z,7Z,10Z,13Z,16Z,19Z-docosahexaenoyl)-sn-glycero-3-phosphocholine + H2O = 2-(4Z,7Z,10Z,13Z,16Z,19Z-docosahexaenoyl)-sn-glycero-3-phosphocholine + tetradecanoate + H(+)
